an oxidized flavorubredoxin (cpd48861) in ModelSEED biochemistry

formula FeR8, charge 3; SMILES *[*][Fe+3]([*]*)([*]*)[*]*

MetaCyc Oxidized-Flavorubredoxins

Formed in:
- NAD + H+ + 2 a reduced flavorubredoxin <=> NADH + 2 an oxidized flavorubredoxin (rxn57835)
- 2 H+ + 2 NO + 2 a reduced flavorubredoxin <=> H2O + Nitrous oxide + 2 an oxidized flavorubredoxin (rxn58160)